Organism: Homo sapiens
Location: Endosome membrane; Multi-pass membrane protein
General function: Involved in solute:hydrogen antiporter activity
Specific function: Electroneutral exchange of protons for Na(+) and K(+) across the early and recycling endosome membranes. Contributes to calcium homeostasis
Domains: Na_H_Exchanger (PF00999)

## Associated metabolites
Calcium

## Gene Ontology
Component: cell part; integral to membrane; intrinsic to membrane; membrane part
Function: solute:cation antiporter activity; ion transmembrane transporter activity; substrate-specific transmembrane transporter activity; transmembrane transporter activity; cation transmembrane transporter activity; inorganic cation transmembrane transporter activity; monovalent inorganic cation transmembrane transporter activity; hydrogen ion transmembrane transporter activity; transporter activity; monovalent cation:hydrogen antiporter activity; solute:hydrogen antiporter activity; sodium:hydrogen antiporter activity
Process: sodium ion transport; regulation of ph; monovalent inorganic cation transport; transmembrane transport; monovalent inorganic cation homeostasis; cation homeostasis; ion homeostasis; chemical homeostasis; homeostatic process; cation transport; ion transport; regulation of biological quality; transport; establishment of localization; biological regulation

## References
PMID 19159218, PMID 19690332, PMID 15772651, PMID 17370265, PMID 9039502, PMID 9507001, PMID 11940519, PMID 18342287

Protein: Sodium/hydrogen exchanger 6 (gene SLC9A6, UniProt Q92581, HMDBP07998); also called NHE-6, Na(+)/H(+) exchanger 6, Solute carrier family 9 member 6